Sodium Cyanide
Mus musculus, Comparative Toxicogenomics Database, MeSH D012966

Sodium Cyanide results in increased phosphorylation of protein:
- Atp1a2, Cacna1c (PMID 31173149)

Interactions in context:
- Methylene Blue inhibits the reaction [Sodium Cyanide results in increased phosphorylation of ATP1A2 protein] (PMID 31173149)
- [Sodium Cyanide results in increased activity of PRKCE protein] which results in increased phosphorylation of ATP1A2 protein (PMID 31173149)
- Methylene Blue inhibits the reaction [Sodium Cyanide results in increased phosphorylation of CACNA1C protein] (PMID 31173149)
- [Sodium Cyanide results in increased activity of PRKCE protein] which results in increased phosphorylation of CACNA1C protein (PMID 31173149)
- Methylene Blue inhibits the reaction [Sodium Cyanide results in increased activity of and affects the localization of PRKCE protein] (PMID 31173149)
- Sodium Cyanide results in increased activity of and affects the localization of PRKCE protein (PMID 31173149)

Effects on cell and tissue processes:
- Methylene Blue inhibits the reaction [Sodium Cyanide results in increased negative regulation of calcium ion transmembrane transport via high voltage-gated calcium channel], in Myocytes, Cardiac (PMID 31173149)
- N-Myr-EAVSLKPT inhibits the reaction [Sodium Cyanide results in increased negative regulation of calcium ion transmembrane transport via high voltage-gated calcium channel], in Myocytes, Cardiac (PMID 31173149)
- Sodium Cyanide results in increased negative regulation of calcium ion transmembrane transport via high voltage-gated calcium channel, in Myocytes, Cardiac (PMID 31173149)
- [[Sodium Cyanide results in increased activity of PRKCE protein] which results in increased phosphorylation of ATP1A2 protein] which results in increased negative regulation of cardiac muscle cell contraction, in Myocytes, Cardiac (PMID 31173149)
- [[Sodium Cyanide results in increased activity of PRKCE protein] which results in increased phosphorylation of CACNA1C protein] which results in increased negative regulation of cardiac muscle cell contraction, in Myocytes, Cardiac (PMID 31173149)
- Methylene Blue inhibits the reaction [Sodium Cyanide results in increased negative regulation of P-type sodium:potassium-exchanging transporter activity], in Myocytes, Cardiac (PMID 31173149)
- Sodium Cyanide results in increased negative regulation of P-type sodium:potassium-exchanging transporter activity, in Myocytes, Cardiac (PMID 31173149)
